Curated chemical-gene interactions, Comparative Toxicogenomics Database
Organism: Macaca fuscata

Effects on cell and tissue processes:
- the compound inhibits the reaction [Pindolol results in increased vasoconstriction], in Coronary Vessels (PMID 2842532)
- the compound inhibits the reaction [Potassium Chloride results in increased vasoconstriction], in Coronary Vessels (PMID 2842532)

Compound: Diltiazem (MeSH D004110)
